Organism: Homo sapiens

Subunits:
Evolutionarily conserved signaling intermediate in Toll pathway, mitochondrial (ECSIT, UniProt Q9BQ95). Adapter protein of the Toll-like and IL-1 receptor signaling pathway that is involved in the activation of NF-kappa-B via MAP3K1. Promotes proteolytic activation of MAP3K1. Involved in the BMP signaling pathway. Required for normal embryonic development (By similarity).
NADH dehydrogenase [ubiquinone] iron-sulfur protein 3, mitochondrial (NDUFS3, UniProt O75489), EC 1.6.5.3; 1.6.99.3. Core subunit of the mitochondrial membrane respiratory chain NADH dehydrogenase (Complex I) that is believed to belong to the minimal assembly required for catalysis. Complex I functions in the transfer of electrons from NADH to the respiratory chain. The immediate electron acceptor for the enzyme is believed to be ubiquinone (By similarity).
Mitochondrial import receptor subunit TOM20 homolog (TOMM20, UniProt Q15388). Central component of the receptor complex responsible for the recognition and translocation of cytosolically synthesized mitochondrial preproteins. Together with TOM22 functions as the transit peptide receptor at the surface of the mitochondrion outer membrane and facilitates the movement of preproteins into the TOM40 translocation pore (By similarity).

Enzyme or complex: Ecsit complex (ECSIT, NDUFS3, TOM20)